creatine-phosphate biosynthesis
Source: HumanCyc, through Pathway Commons. Organism: Homo sapiens.
Genes (5): CKB, CKM, CKMT1A, CKMT1B, CKMT2
Small molecules (5): 4-hydroxynon-2-enal; ADP(3-); ATP(4-); N-phosphocreatinate(2-); creatine zwitterion
Pathway Commons derived these pairs by rule from the database's reactions. Any PMIDs belong to those reactions, and may not test the pair.

Binary relations derived from the pathway's reactions:
4-hydroxynon-2-enal affects CKB [PMID 10854850, 10882173, 17696488].
creatine zwitterion is consumed under control of CKB [PMID 2324105, 2914937, 4524644, 7410371, 9722522, 10854850 and 3 more]; CKMT1A, CKMT1B [PMID 2324105, 2914937, 9722522, 10674997, 11154064, 15044463 and 1 more]; CKMT2 [PMID 2324105, 2914937, 9152853, 9722522, 10674997, 11154064 and 2 more]; CKM [PMID 2324105, 2914937, 4524644, 7410371, 9722522, 10882173 and 3 more].
creatine zwitterion is used to produce N-phosphocreatinate(2-) [PMID 2324105, 2914937, 9722522, 15044463, 16981706].
N-phosphocreatinate(2-) is used to produce ATP(4-) [PMID 1917943, 2883200, 2914937, 3034271]; creatine zwitterion.
CKB controls production of N-phosphocreatinate(2-) [PMID 2324105, 2883200, 2914937, 3034271, 4524644, 7410371 and 5 more].
CKM controls production of N-phosphocreatinate(2-) [PMID 2324105, 2914937, 4524644, 7410371, 9722522, 10882173 and 3 more].
Each of CKMT1A, CKMT1B controls production of N-phosphocreatinate(2-) [PMID 1917943, 2324105, 2914937, 9722522, 10674997, 11154064 and 2 more].
CKMT2 controls production of N-phosphocreatinate(2-) [PMID 1917943, 2324105, 2914937, 9152853, 9722522, 10674997 and 3 more].
ADP(3-) reacts with N-phosphocreatinate(2-).
Found in complexes with one another: CKB, CKM.